# Casjensviridae endonuclease
KEGG ortholog K27364
